Cystathionine beta-synthase (gene CBS, UniProt P35520, HMDBP00779, locus 21q22.3); also called Beta-thionase, Serine sulfhydrase

Organism: Homo sapiens
EC: 4.2.1.22
Location: Nucleus; Cytoplasm
General function: Involved in cysteine biosynthetic process from serine
Specific function: Only known pyridoxal phosphate-dependent enzyme that contains heme. Important regulator of hydrogen sulfide, especially in the brain, utilizing cysteine instead of serine to catalyze the formation of hydrogen sulfide. Hydrogen sulfide is a gastratransmitter with signaling and cytoprotective effects such as acting as a neuromodulator in the brain to protect neurons against hypoxic injury (By similarity).
Domains: PALP (PF00291), CBS (PF00571)

Reactions:
reaction R01290 (experimental data)
reaction R00891 (experimental data)
reaction R04942 (experimental data)

Pathways:
3-Phosphoglycerate dehydrogenase deficiency (SMP00721); Cystathionine Beta-Synthase Deficiency (SMP00177); Cysteine and methionine metabolism (map00270); Dihydropyrimidine Dehydrogenase Deficiency (DHPD) (SMP00179); Dimethylglycine Dehydrogenase Deficiency (SMP00242); Dimethylglycine Dehydrogenase Deficiency (SMP00484); Gamma-cystathionase deficiency (CTH) (SMP00514); Glycine N-methyltransferase Deficiency (SMP00222); Glycine, serine and threonine metabolism (map00260); Glycine, serine and threonine metabolism (map00260); Homocysteine Degradation (SMP00455); Homocystinuria, cystathionine beta-synthase deficiency (SMP00515); Homocystinuria-megaloblastic anemia due to defect in cobalamin metabolism, cblG complementation type (SMP00570); Hyperglycinemia, non-ketotic (SMP00485); Hypermethioninemia (SMP00341); L-cysteine biosynthesis; Methionine Adenosyltransferase Deficiency (SMP00221); Methionine Metabolism (SMP00033); Methylenetetrahydrofolate Reductase Deficiency (MTHFRD) (SMP00340); Non Ketotic Hyperglycinemia (SMP00223); S-Adenosylhomocysteine (SAH) Hydrolase Deficiency (SMP00214); Sarcosinemia (SMP00244); Selenocompound metabolism (map00450)

Associated metabolites:
L-Serine (PMID 17352495, 17629356); L-Cystathionine; L-Cysteine (PMID 16428267, 17377202, 17488480, 16781459, 15671155); Homocysteine; Selenocystathionine; Selenohomocysteine; Heme; Pyridoxal 5'-phosphate; Pyridoxine; S-Adenosylmethionine; Allocystathionine; Water; Hydrogen sulfide

Gene Ontology:
Biological process: cellular nitrogen compound metabolic process; regulation of blood vessel size; maternal process involved in female pregnancy; blood vessel remodeling; cartilage development involved in endochondral bone morphogenesis; cerebellum morphogenesis; cysteine biosynthetic process from serine; cysteine biosynthetic process via cystathionine; endochondral ossification; homocysteine catabolic process; hydrogen sulfide biosynthetic process; L-cysteine catabolic process; L-serine catabolic process; regulation of cGMP metabolic process; regulation of JUN kinase activity; response to folic acid; superoxide metabolic process; transsulfuration
Cellular component: cytosol; nucleolus
Component: cell part; intracellular part; cytoplasm
Function: binding; catalytic activity; lyase activity; cofactor binding; pyridoxal phosphate binding; carbon-oxygen lyase activity; hydro-lyase activity; cystathionine beta-synthase activity
Molecular function: metal ion binding; pyridoxal phosphate binding; protein homodimerization activity; heme binding; cystathionine beta-synthase activity; modified amino acid binding
Process: metabolic process; cellular metabolic process; cellular amino acid and derivative metabolic process; cellular amino acid metabolic process; sulfur amino acid metabolic process; sulfur amino acid biosynthetic process; serine family amino acid metabolic process; cysteine biosynthetic process; cysteine biosynthetic process via cystathionine; l-serine metabolic process; cysteine biosynthetic process from serine

References:
PMID 14702039, PMID 15489334, PMID 19413330, PMID 7903580, PMID 7598711, PMID 8022826, PMID 9383285, PMID 9790750, PMID 681363, PMID 17087506, PMID 11483494, PMID 12173932, PMID 10338090, PMID 1301198, PMID 8353501, PMID 7506602, PMID 7981678, PMID 7849717, PMID 7967489, PMID 7611293, PMID 7762555, PMID 7635485, PMID 8528202, PMID 7564249, PMID 8755636, PMID 8803779, PMID 9156316, PMID 9361025, PMID 8990018, PMID 9266356, PMID 10462600, PMID 10215408, PMID 9889017, PMID 10408774, PMID 11013450, PMID 11359213, PMID 11553052, PMID 12007221, PMID 12124992, PMID 12815602, PMID 14635102, PMID 15146473, PMID 15365998, PMID 15993874, PMID 16205833, PMID 16429402